Organism: Neurospora crassa OR74A
Core enzymes: T3PKS

Genes, in cluster order
- ORAS (NCU04801; XP_960427.1): type III polyketide synthase ORAS

References: PMID 17374612, doi:10.1074/jbc.M701239200

The cluster makes pentaketide alkylresorcylic acids (FunBGCs FBGC00500).